Gluconeogenesis

Organism: Bacillus subtilis 168
Source: SubtiWiki functional category

Parent categories: Metabolism > Carbon metabolism > Carbon core metabolism

Genes and their functions:
- ccpN (BSU_25250): repressor of genes involved in gluconeogenesis (gapB, pckA) and of sr1
   product: transcriptional regulator (CcpN family)
   reaction: transcription repression of the gapB, pckA, and sr1 genes in the presence of glucose [PMID 2548995]
   effectors: yqfL (negative effector of CcpN activity) [PMID 15720552]; ATP enhances CcpN-dependent repression, ADP counteracts the repressing activity of CcpN [PMID 18511073]
- eno (BSU_33900): enzyme in glycolysis/ gluconeogenesis
   product: enolase
   EC: 4.2.1.11
   reaction: (2R)-2-phosphoglycerate => H2O + PEP (according to UniProt)
   cofactors: Mg2+
   effectors: Inhibited by EDTA [PMID 25885]
   kinetics: reversible Michaelis-Menten [PMID 25885]
   modification: phosphorylation on Thr-141 AND Ser-259 AND Tyr-281 AND Ser-325 [PMID 17218307, 16493705, 17726680]
   localization: cytoplasm [PMID 16479537, 27708634]; membrane associated [PMID 18763711]; aggregates at the cel poles of some cells [PMID 29439991]; exported, this requires a long, unbent helix (from A108 to L126) [PMID 15003462, 21856851]
- fbaA (BSU_37120): enzyme in glycolysis/ gluconeogenesis
   product: fructose-1,6-bisphosphate aldolase
   EC: 4.1.2.13
   reaction: D-fructose-1,6-bisphosphate => D-glyceraldehyde-3-P + dihydroxyacetone-P (according to UniProt)
   cofactors: Zn2+ (Metalloenzyme)
   effectors: Inhibited by 2-oxoglutarate, oxaloacetate and pyruvate [PMID 24624] [PMID 15125960]; Activated by NH4+ [PMID 15125960]
   modification: phosphorylation on Thr-212 and Thr-234 [PMID 17218307]
- fbp (BSU_40190): gluconeogenesis
   product: fructose-1,6-bisphosphatase
   EC: 3.1.3.11
   reaction: β-D-fructose 1,6-bisphosphate + H2O => β-D-fructose 6-phosphate + phosphate (according to UniProt)
- gapB (BSU_29020): anabolic enzyme in gluconeogenesis
   product: glyceraldehyde-3-phosphate dehydrogenase 2
   EC: 1.2.1.59
   reaction: D-glyceraldehyde3-P + NADP+ + phosphate => 1,3-bisphosphoglycerate + H+ + NADPH(according to UniProt); This reaction is part of the gluconeogenesis
   cofactors: NADP+ (preferentially) and NAD+ [PMID 10799476]
   kinetics: Michaelis-Menten [PMID 10799476]
   localization: Cytoplasm (Homogeneous) [PMID 16479537]
- glpX (BSU_37090): gluconeogenesis
   product: class II fructose-1,6-bisphosphatase
   EC: 3.1.3.11
   reaction: β-D-fructose 1,6-bisphosphate + H2O => β-D-fructose 6-phosphate + phosphate (according to UniProt)
   kinetics: K(M) for FBP: 20 M  [PMID 19270101]
- pckA (BSU_30560): synthesis of phosphoenolpyruvate
   product: phosphoenolpyruvate carboxykinase
   EC: 4.1.1.49
   reaction: ATP + oxaloacetate => ADP + CO2 + phosphoenolpyruvate (according to UniProt)
   localization: cytoplasm (according to Swiss-Prot),  cytoplasm
- pgi (BSU_31350): enzyme in glycolysis / gluconeogenesis
   product: glucose-6-phosphate isomerase
   EC: 5.3.1.9
   reaction: aldehydo-D-glucose-6-P => keto-D-fructose-6-P (according to UniProt)
   effectors: competitively inhibited by 6-phosphogluconate (in B.caldotenax, B.stearothermophilus) [PMID 7400125]
   modification: phosphorylation on Thr-39 [PMID 17218307]; phosphorylated on Arg-5 [PMID 31221751]
   localization: cytoplasm (homogeneously distributed throughout the cell) [PMID 24825009]
- pgk (BSU_33930): enzyme in glycolysis/ gluconeogenesis
   product: phosphoglycerate kinase
   EC: 2.7.2.3
   reaction: 3-phosphoglycerate + ATP => 1,3-bisphosphoglycerate + ADP (according to UniProt)
   cofactors: Mg2 or Mn2 [PMID 7154941]
   effectors: Inhibited by Co2 , NDP and NMP [PMID 7154941]
   kinetics: Two Substrate Reversible Michaelis-Menten [PMID 7154941]
   modification: phosphorylation on Ser-183 AND Thr-299 [PMID 17218307], [PMID 17726680]
- pgm (BSU_33910): enzyme in glycolysis / gluconeogenesis
   product: 2,3-bisphosphoglycerate-independent phosphoglycerate mutase
   EC: 5.4.2.1
   reaction: (2R)-2-phosphoglycerate => 3-phosphoglycerate (according to UniProt)
   cofactors: Mn2+
   effectors: Inhibited by diverse divalent heavy-metal ions, EDTA and 2,3-butanedione [PMID 33963]; 2,3-Diphosphoglycerate has NO role on this enzyme regulation [PMID 33963]
   kinetics: Reversible Michaelis-Menten [PMID 33963]
   modification: phosphorylation on Ser-62 [PMID 17218307], [PMID 17726680]
   localization: Cytoplasm (Homogeneous) [PMID 16479537]
- tpi (BSU_33920): enzyme in glycolysis/ gluconeogenesis
   product: triosephosphate isomerase
   EC: 5.3.1.1
   reaction: D-glyceraldehyde-3-P => dihydroxyacetone-P (according to UniProt)
   effectors: inhibited by 2-phosphoglycolate (in B. stearothermophilus) [PMID 8580851]
   modification: phosphorylation on Ser-213 [PMID 17218307]
   localization: cytoplasm (homogeneously distributed throughout the cell) [PMID 24825009, 16479537]
- yqfL (BSU_25240): inhibits ccpN activity
   product: modulator of ccpN activity
   EC: 2.7.-.-
   reaction: negative effector of ccpN activity [PMID 15720552]; ADP + Nτ-phospho-L-histidyl/L-threonyl-[pyruvate, phosphate dikinase] => AMP + H+ + Nτ-phospho-L-histidyl/O-phospho-L-threonyl-[pyruvate, phosphate dikinase] (according to UniProt); H+ + Nτ-phospho-L-histidyl/O-phospho-L-threonyl-[pyruvate, phosphate dikinase] + phosphate => diphosphate + Nτ-phospho-L-histidyl/L-threonyl-[pyruvate, phosphate dikinase] (according to UniProt)
